Curated lipid reactions of one Saccharomyces cerevisiae S288c enzyme (SwissLipids):

- choline alfoscerate + H2O => choline + sn-glycerol 3-phosphate + H+ [RHEA:16062]
- 1-(sn-glycero-3-phospho)-1D-myo-inositol + H2O => sn-glycerol 3-phosphate + H+ + myo-inositol [RHEA:16502]

This is GDE1 (Glycerophosphocholine phosphodiesterase GDE1, Q02979), Saccharomyces cerevisiae S288c.